A KEGG ortholog group

## Pathways
Exopolysaccharide biosynthesis (map00543)

This ortholog is succinoglycan biosynthesis protein ExoA.
KEGG ortholog K16557
Symbol: exoA
EC: 2.4.-.-
